Pathway figure: Studies of Glyoxalase 1-Linked Multidrug Resistance Reveal Glycolysis-Derived Reactive Metabolite, Methylglyoxal, Is a Common Contributor in Cancer Chemotherapy Targeting the Spliceosome
Paper: Studies of Glyoxalase 1-Linked Multidrug Resistance Reveal Glycolysis-Derived Reactive Metabolite, Methylglyoxal, Is a Common Contributor in Cancer Chemotherapy Targeting the Spliceosome. Muhanad Alhujaily, et al. Front Oncol. 2021;11:748698. PMC8591171, F1

Caption: Metabolism of methylglyoxal by the glyoxalase pathway, major glycation reactions of methylglyoxal and clinical and investigational antitumor drugs. (A) Metabolism of methylglyoxal by the glyoxalase pathway. (B) Glycation of arginine residues by methylglyoxal from hydroimidazolone, MG-H1. (C) Glycation of guanyl moieties of DNA by methylglyoxal from isomeric imidazopurinones, MGdG. (D–G) Molecular structures of antitumor drugs. (D) Alkylating agents: mechlorethamine, mitomycin C, and cisplatin. (E) Topoisomerase inhibitors: camptothecin, doxorubicin, and etoposide. (F) Antitubulins: paclitaxel and vincristine. (G) Antimetabolites: methotrexate and glyoxalase 1 inhibitor prodrug, S-p-bromobenzylglutathione cyclopentyl diester (BBGD).
